Organism: Mus musculus

Ligands in cell-cell communication lists:
Ctnnb1 (Catenin beta-1): listed by Ding 2016
Fasl: listed by Ding 2016

Receptor: Pik3r1
Protein name: Phosphatidylinositol 3-kinase regulatory subunit alpha